Dibrompropamidine
KEGG drug group DG00423

Members
- D07204  Dibrompropamidine (INN)
- D07813  Dibrompropamidine isetionate

Comment
- ATC code: D08AC01 S01AX14
